DNA methylation
Source: NCI Pathway Interaction Database, through Pathway Commons. Organism: Homo sapiens.
Genes (19): H2AC20, H2BC21, H3C13, H3C14, H3C15, H4C1, H4C11, H4C12, H4C13, H4C14, H4C15, H4C16, H4C2, H4C3, H4C4, H4C5, H4C6, H4C8, H4C9
These relations were computed from reaction records, so a cited paper may support only one of the underlying steps.

Network:
- Found in complexes with one another: H2AC20, H2BC21, H3C13, H4C1 [PMID 12786946, 14681455, 26694698].
- Found in complexes with one another: H2AC20, H2BC21, H3C14, H4C11 [PMID 12786946, 14681455, 26694698].
- Found in complexes with one another: H2AC20, H2BC21, H3C15, H4C12 [PMID 12786946, 14681455, 26694698].
- Found in complexes with one another: H2AC20, H2BC21, H3C13, H4C13 [PMID 12786946, 14681455, 26694698].
- Found in complexes with one another: H2AC20, H2BC21, H3C13, H4C14 [PMID 12786946, 14681455, 26694698].
- Found in complexes with one another: H2AC20, H2BC21, H3C13, H4C15 [PMID 12786946, 14681455, 26694698].
- Found in complexes with one another: H2AC20, H2BC21, H3C13, H4C16 [PMID 12786946, 14681455, 26694698].
- Found in complexes with one another: H2AC20, H2BC21, H3C13, H4C2 [PMID 12786946, 14681455, 26694698].
- Found in complexes with one another: H2AC20, H2BC21, H3C13, H4C3 [PMID 12786946, 14681455, 26694698].
- Found in complexes with one another: H2AC20, H2BC21, H3C13, H4C4 [PMID 12786946, 14681455, 26694698].
- Found in complexes with one another: H2AC20, H2BC21, H3C13, H4C5 [PMID 12786946, 14681455, 26694698].
- Found in complexes with one another: H2AC20, H2BC21, H3C13, H4C6 [PMID 12786946, 14681455, 26694698].
- Found in complexes with one another: H2AC20, H2BC21, H3C13, H4C8 [PMID 12786946, 14681455, 26694698].
- Found in complexes with one another: H2AC20, H2BC21, H3C13, H4C9 [PMID 12786946, 14681455, 26694698].
- Found in complexes with one another: H3C13, H4C11 [PMID 14681455, 26694698].
- Found in complexes with one another: H3C13, H4C12 [PMID 14681455, 26694698].
- Found in complexes with one another: H3C14, H4C1 [PMID 14681455, 26694698].
- Found in complexes with one another: H3C14, H4C12 [PMID 14681455, 26694698].
- Found in complexes with one another: H3C14, H4C13 [PMID 14681455, 26694698].
- Found in complexes with one another: H3C14, H4C14 [PMID 14681455, 26694698].
- Found in complexes with one another: H3C14, H4C15 [PMID 14681455, 26694698].
- Found in complexes with one another: H3C14, H4C16 [PMID 14681455, 26694698].
- Found in complexes with one another: H3C14, H4C2 [PMID 14681455, 26694698].
- Found in complexes with one another: H3C14, H4C3 [PMID 14681455, 26694698].
- Found in complexes with one another: H3C14, H4C4 [PMID 14681455, 26694698].
- Found in complexes with one another: H3C14, H4C5 [PMID 14681455, 26694698].
- Found in complexes with one another: H3C14, H4C6 [PMID 14681455, 26694698].
- Found in complexes with one another: H3C14, H4C8 [PMID 14681455, 26694698].
- Found in complexes with one another: H3C14, H4C9 [PMID 14681455, 26694698].
- Found in complexes with one another: H3C15, H4C1 [PMID 14681455, 26694698].
- Found in complexes with one another: H3C15, H4C11 [PMID 14681455, 26694698].
- Found in complexes with one another: H3C15, H4C13 [PMID 14681455, 26694698].
- Found in complexes with one another: H3C15, H4C14 [PMID 14681455, 26694698].
- Found in complexes with one another: H3C15, H4C15 [PMID 14681455, 26694698].
- Found in complexes with one another: H3C15, H4C16 [PMID 14681455, 26694698].
- Found in complexes with one another: H3C15, H4C2 [PMID 14681455, 26694698].
- Found in complexes with one another: H3C15, H4C3 [PMID 14681455, 26694698].
- Found in complexes with one another: H3C15, H4C4 [PMID 14681455, 26694698].
- Found in complexes with one another: H3C15, H4C5 [PMID 14681455, 26694698].
- Found in complexes with one another: H3C15, H4C6 [PMID 14681455, 26694698].
- Found in complexes with one another: H3C15, H4C8 [PMID 14681455, 26694698].
- Found in complexes with one another: H3C15, H4C9 [PMID 14681455, 26694698].